Pathway figure: Involvement of ECs, platelets, and EVs in cancer progression, including angiogenesis, invasion, and metastasis
Paper: Involvement of Extracellular Vesicles in Vascular-Related Functions in Cancer Progression and Metastasis. Shinsuke Kikuchi, et al. Int J Mol Sci. 2019 May;20(10):2584. PMC6566766, F1

Caption: Involvement of ECs, platelets, and EVs in cancer progression, including angiogenesis, invasion, and metastasis. EVs play important roles in these processes through their function of cell-to-cell communication. Cancer cells develop favorable microenvironments by promoting angiogenesis and procoagulant and proinflammatory activities via the secretion of exosomes and hypoxia-induced growth factors. Platelets are activated via physical contact with cancer-derived exosomes, thereby resulting in increased secretion of platelet-derived microvesicles and the subsequent development of coagulation (A). ECs are activated by VEGF-A and FGF-2 released from cancer cells under hypoxic conditions and by circulating cancer-derived exosomes. Activated ECs shed microvesicles and activate other ECs via the microvesicles and direct interaction (B). Hypoxia is involved in tumorigenesis. A hypoxic microenvironment created by cancer cells triggers the proangiogenic pathway that involves the cancer-derived exosomes secretion (C). Circulating cancer cells and EVs from cancer cells, platelets, and ECs are strongly associated with cancer progression, including metastasis. EC, endothelial cell; EV, extracellular vesicle; VEGF, vascular endothelia growth factor; FGF, fibroblast growth factor; MV, microvesicle; EPC, endothelial progenitor cell.
